Reaction: nicotinate beta-D-ribonucleotide + phenol = phenyl 5-phospho-alpha-D-ribofuranoside + H(+) + nicotinate
Mass and charge balanced.
Compounds:
- nicotinate beta-D-ribonucleotide (MNXM1108016; chebi:57502), C11H12NO9P, charge -2, SMILES O=C([O-])C1=CC=C[N+]([C@@H]2O[C@H](COP(=O)([O-])[O-])[C@@H](O)[C@H]2O)=C1
- phenol (MNXM320; chebi:15882), C6H6O, charge 0, SMILES OC1=CC=CC=C1
- phenyl 5-phospho-alpha-D-ribofuranoside (MNXM146441; chebi:75992), C11H13O8P, charge -2, SMILES O=P([O-])([O-])OC[C@H]1O[C@H](OC2=CC=CC=C2)[C@H](O)[C@@H]1O
- H(+) (MNXM1; mnx:PROTON), H, charge 1, SMILES [H+]
- nicotinate (MNXM274; chebi:32544), C6H4NO2, charge -1, SMILES O=C([O-])C1=CN=CC=C1

The same reaction in each source database:
- KEGG: Nicotinate D-ribonucleotide + Phenol <=> Nicotinate + Phenyl 5-phospho-alpha-D-ribofuranoside + H+
- MetaCyc: beta-nicotinate D-ribonucleotide + phenol => nicotinate + phenyl ribotide phosphate + H+
- Rhea: nicotinate beta-D-ribonucleotide + phenol = phenyl 5-phospho-alpha-D-ribofuranoside + nicotinate + H(+)
- ModelSEED: Phenol + Nicotinate ribonucleotide = H+ + Niacin + Phenyl 5-phospho-alpha-D-ribofuranoside

Names: nicotinate D-ribonucleotide:phenol phospho-D-ribosyltransferase
EC numbers: 2.4.2.55 (nicotinate D-ribonucleotide:phenol phospho-D-ribosyltransferase)
Source identifiers: KEGG R10608, MetaCyc RXN-14701, Rhea 38619, ModelSEED rxn40358
MetaNetX MNXR113935
